A lipid-related gene of Mus musculus (LIPID MAPS Proteome Database).

Disruption Phenotype: Mutant mice are responsive to the psychotropic effects of cannabinoid but not to the cannabinoid- induced immunomodulation. They also show accelerated age-related trabecular bone loss and cortical expansion. {ECO:0000269 PubMed:10822068}.
Function: Heterotrimeric G protein-coupled receptor for endocannabinoid 2-arachidonoylglycerol mediating inhibition of adenylate cyclase. May function in inflammatory response, nociceptive transmission and bone homeostasis. {ECO:0000269 PubMed:10822068, ECO:0000269 PubMed:11929767, ECO:0000269 PubMed:16407142, ECO:0000269 PubMed:16563625, ECO:0000269 PubMed:16924491, ECO:0000269 PubMed:17401376, ECO:0000269 PubMed:18286196, ECO:0000269 PubMed:8679694}.
Similarity: Belongs to the G-protein coupled receptor 1 family. {ECO:0000255 PROSITE-ProRule:PRU00521}.
Subcellular Location: Cell membrane {ECO:0000250}; Multi-pass membrane protein {ECO:0000250}. Cell projection, dendrite {ECO:0000250}. Perikaryon {ECO:0000250}. Note=Localizes to apical dendrite of pyramidal neurons. {ECO:0000250}.
Tissue Specificity: Expressed by cells of hematopoietic origin. Expressed in skin in suprabasal layers and hair follicles, in brain by neurons and glial cells and by osteoblasts, osteocytes, osteoclasts (at protein level). {ECO:0000269 PubMed:11929767, ECO:0000269 PubMed:12511587, ECO:0000269 PubMed:16407142, ECO:0000269 PubMed:16924491, ECO:0000269 PubMed:18286196}.
Reactome pathways: G alpha (i) signalling events
GO function: cannabinoid receptor activity (IEA)
GO process: inflammatory response (IEA); negative regulation of action potential (IEA); negative regulation of inflammatory response (IEA); negative regulation of mast cell activation (IEA); negative regulation of nitric-oxide synthase activity (IEA); negative regulation of synaptic transmission, GABAergic (IEA); response to amphetamine (IEA); response to lipopolysaccharide (IEA); sensory perception of pain (IEA)
GO component: dendrite (IEA); extrinsic component of cytoplasmic side of plasma membrane (IEA); integral component of membrane (IEA); neuronal cell body (IEA)
Domains: Cannabinoid receptor family; Cannabinoid receptor type 2; G protein-coupled receptor, rhodopsin-like; GPCR, rhodopsin-like, 7TM

This is Cnr2, cannabinoid receptor 2 (macrophage) (Mus musculus).